thalianol and derivatives biosynthesis

Source: MetaCyc pathway diagram

Processes:
1. (3S)-2,3-epoxy-2,3-dihydrosqualene => thalianol
   catalysed by: thalianol synthase
2. thalianol + O2 + NAD(P)H => a thalian-diol + H2O + NAD(P)+
   catalysed by: thalianol hydroxylase [endoplasmic reticulum]
3. a thalian-diol + NAD(P)H + H+ + O2 => 2 H2O + NAD(P)+ + a desaturated thalian-diol
   catalysed by: thalian-diol desaturase [endoplasmic reticulum]

Identifier: PWY-5992
